Naphthalene degradation (pathway)

ModelSEED model template for microbial. Each reaction is followed by the functional roles that bring it into a model.

H2O + NAD + Salicylaldehyde <=> NADH + 2 H+ + SALC (rxn02107; conditional)
NADH + O2 + H+ + SALC <=> H2O + NAD + Gentisate (rxn07523; conditional)
NADH + O2 + H+ + Naphthalene <=> NAD + cis-1,2-Dihydronaphthalene-1,2-diol (rxn02125; conditional)
NAD + cis-1,2-Dihydronaphthalene-1,2-diol <=> NADH + H+ + 1,2-Naphthalenediol (rxn02877; conditional)
O2 + 1,2-Naphthalenediol <=> H+ + 2-Hydroxychromene-2-carboxylate (rxn02878; conditional)
  requires: 1,2-dihydroxynaphthalene dioxygenase (EC 1.13.11.56)
Fumarate + 2-Methylnaphthalene => Naphthyl-2-methyl-succinic acid (rxn04712; conditional)
  requires: Spore photoproduct lyase (EC 4.1.99.-)
Succinyl-CoA + Naphthyl-2-methyl-succinic acid <=> Succinate + Naphthyl-2-methyl-succinyl-CoA (rxn04713; conditional)
  requires: Acetyl-CoA:acetoacetyl-CoA transferase, alpha subunit (EC 2.8.3.8) AND Acetyl-CoA:acetoacetyl-CoA transferase, beta subunit (EC 2.8.3.8)
H2O + Naphthyl-2-methylene-succinyl-CoA <=> Naphthyl-2-hydroxymethyl-succinyl CoA (rxn04715; conditional)
CoA + Naphthyl-2-oxomethyl-succinyl-CoA <=> Succinyl-CoA + 2-Naphthoyl-CoA (rxn04717; conditional)
H2O + 2-Naphthoyl-CoA <=> CoA + H+ + 2-Naphthoic acid (rxn07671; conditional)
NADH + O2 + H+ + 1-Methylnaphthalene <=> NAD + cis-1,2-Dihydroxy-1,2-dihydro-8-methylnaphthalene (rxn04718; conditional)
NAD + cis-1,2-Dihydroxy-1,2-dihydro-8-methylnaphthalene <=> NADH + H+ + 1,2-Dihydroxy-8-methylnaphthalene (rxn04719; conditional)
O2 + 1,2-Dihydroxy-8-methylnaphthalene <=> H+ + 2-Hydroxy-8-methylchromene-2-carboxylate (rxn04720; gapfilling)
2-Hydroxy-8-methylchromene-2-carboxylate <=> 2-Hydroxy-3-methylbenzalpyruvate (rxn04721; conditional)
H2O + 2-Hydroxy-3-methylbenzalpyruvate <=> Pyruvate + 3-Methylsalicylaldehyde (rxn04722; conditional)
Pyruvate + Salicylaldehyde <=> H2O + trans-O-Hydroxybenzylidenepyruvate (rxn03484; conditional)
trans-O-Hydroxybenzylidenepyruvate <=> 2-Hydroxychromene-2-carboxylate (rxn03485; conditional)
NADH + O2 + H+ + 1-Methylnaphthalene <=> H2O + NAD + 1-Naphthalenemethanol (rxn04725; conditional)
NAD + 1-Naphthalenemethanol <=> NADH + H+ + 1-Naphthaldehyde (rxn04726; conditional)
  requires: alcohol dehydrogenase (EC 1.1.1.1)
H2O + NAD + 1-Naphthaldehyde <=> NADH + 2 H+ + 1-Naphthoic acid (rxn04727; conditional)
NADH + O2 + H+ + 1-Naphthoic acid <=> NAD + cis-1,2-Dihydroxy-1,2-dihydro-8-carboxynaphthalene (rxn04728; conditional)
O2 + 1,2-Dihydroxy-8-carboxynaphthalene <=> H+ + 2-Carboxy-2-hydroxy-8-carboxychromene (rxn04730; gapfilling)
2-Carboxy-2-hydroxy-8-carboxychromene <=> 2-Hydroxy-3-carboxybenzalpyruvate (rxn04731; conditional)
H2O + 2-Hydroxy-3-carboxybenzalpyruvate <=> Pyruvate + 3-Formylsalicylic acid (rxn04732; conditional)
H2O + O2 + 3-Formylsalicylic acid <=> H2O2 + H+ + 2-Hydroxyisophthalic acid (rxn04733; conditional)
H+ + 2-Hydroxyisophthalic acid <=> CO2 + SALC (rxn04734; conditional)
NADPH + O2 + H+ + SALC <=> H2O + NADP + Gentisate (rxn07524; conditional)
NADH + O2 + H+ + 2-Methylnaphthalene <=> H2O + NAD + (2-Naphthyl)methanol (rxn04735; conditional)
NAD + (2-Naphthyl)methanol <=> NADH + H+ + 2-Naphthaldehyde (rxn04736; conditional)
  requires: alcohol dehydrogenase (EC 1.1.1.1)
H2O + NAD + 2-Naphthaldehyde <=> NADH + 2 H+ + 2-Naphthoic acid (rxn04737; conditional)
2-Hydroxy-7-hydroxymethylchromene-2-carboxylate <=> 2-Hydroxy-4-hydroxymethylbenzalpyruvate (rxn04742; conditional)
H2O + 2-Hydroxy-4-hydroxymethylbenzalpyruvate <=> Pyruvate + 4-Hydroxymethylsalicylaldehyde (rxn04743; conditional)
H2O + NAD + 4-Hydroxymethylsalicylaldehyde <=> NADH + 2 H+ + 4-Hydroxymethylsalicylate (rxn04744; conditional)
NADH + O2 + 2 H+ + 4-Hydroxymethylsalicylate => H2O + NAD + CO2 + 4-Hydroxymethylcatechol (rxn04745; conditional)
  requires: Salicylate hydroxylase (EC 1.14.13.1)
NADH + O2 + H+ + 2-Methylnaphthalene <=> NAD + cis-1,2-Dihydroxy-1,2-dihydro-7-methylnaphthalene (rxn04746; conditional)
NADH + O2 + 2 H+ + m-Cresotic acid => H2O + NAD + CO2 + 4-Methylcatechol (rxn04748; conditional)
  requires: Salicylate hydroxylase (EC 1.14.13.1)
O2 + 1,2-Dihydroxynaphthalene-6-sulfonate <=> H+ + (Z)-4-(2-Hydroxy-5-sulfonatophenyl)-2-oxo-3-butenoate (rxn07498; gapfilling)
2 H2O + (Z)-4-(2-Hydroxy-5-sulfonatophenyl)-2-oxo-3-butenoate => Pyruvate + 3 H+ + 5-Sulfosalicylate (rxn15698; gapfilling)
H2O + NAD + 3-Methylsalicylaldehyde <=> NADH + 2 H+ + 3-Methylsalicylate (rxn04723; conditional)
NADH + O2 + 2 H+ + 3-Methylsalicylate => H2O + NAD + CO2 + 3-Methylcatechol (rxn04724; conditional)
  requires: Salicylate hydroxylase (EC 1.14.13.1)
NADH + O2 + H+ + (2-Naphthyl)methanol <=> NAD + cis-1,2-Dihydroxy-1,2-dihydro-7-hydroxymethylnaphthalene (rxn04739; conditional)
NAD + cis-1,2-Dihydroxy-1,2-dihydro-7-hydroxymethylnaphthalene <=> NADH + H+ + 1,2-Dihydroxy-7-hydroxymethylnaphthalene (rxn04740; conditional)
O2 + 1,2-Dihydroxy-7-hydroxymethylnaphthalene <=> H+ + 2-Hydroxy-7-hydroxymethylchromene-2-carboxylate (rxn04741; gapfilling)